PMID:34102106 XRCC1 Hsap
Organism: Homo sapiens
Type: Gene Ontology causal activity model

Activities:
1. molecular adaptor activity, enabled by XRCC1 [direct assay: PMID 34102106]
   input: LIG3 [PMID 34102106]; POLB [PMID 34102106]

Gene products: LIG3, POLB, XRCC1